Candidate Homo sapiens genes, from OCR of the figure and alias matching: PTEN, MTOR, AR

Caption: Possible mechanisms from clinical studies targeting mTOR in PC pathogenesis. Abbreviations: AR = androgen receptor; CTC = circulating tumor cell; mTOR = mammalian target of rapamycin; PTEN = phosphatase and tensin homolog; 4EBP1 = 4E-binding protein 1; PSA = prostate-specific antigen; and PI3K = phosphoinositide 3-kinase.
Paper: Inhibitors of the PI3K/Akt/mTOR Pathway in Prostate Cancer Chemoprevention and Intervention. Nazanin Momeni Roudsari, et al. Pharmaceutics. 2021 Aug;13(8):1195. PMC8400324, F1
Pathway figure: Inhibitors of the PI3K/Akt/mTOR Pathway in Prostate Cancer Chemoprevention and Intervention
